Events in order:
1. Molecular initiating event: Acetylcholinesterase (AchE) Inhibition [cellular level]
2. Key event: Acetylcholine accumulation in synapses [cellular level]
3. Key event: Increased Cholinergic Signaling [organ level]
4. Key event: Decrease of neuronal network function [organ level]
5. Adverse outcome: Cognitive function, decreased [individual level]

Causal links:
- Acetylcholinesterase (AchE) Inhibition -> Acetylcholine accumulation in synapses (adjacent, evidence high, quantitative understanding moderate)
- Acetylcholine accumulation in synapses -> Increased Cholinergic Signaling (adjacent, evidence high, quantitative understanding low)
- Increased Cholinergic Signaling -> Decrease of neuronal network function (adjacent, evidence moderate, quantitative understanding moderate)
- Increased Cholinergic Signaling -> Cognitive function, decreased (non-adjacent, evidence moderate, quantitative understanding moderate)
- Decrease of neuronal network function -> Cognitive function, decreased (non-adjacent, evidence moderate, quantitative understanding moderate)

Prototypical stressors: Organophosphates (CAS 56-38-2, 96-64-0); Paraoxon (CAS 311-45-5); Methyl parathion (CAS 298-00-0); Ethyl Parathion; N-methyl Carbamates

Taxa (evidence): Homo sapiens (moderate), Rattus norvegicus (high), Mus musculus (high)
Life stages: Nursing Child (high), Adults (moderate), All life stages (moderate)
Sex: Female (moderate), Male (high)

Name: Organo-Phosphate Chemicals induced inhibition of AChE  leading to impaired cognitive function
Adverse outcome pathway 405, AOP-Wiki. Short name: Organo-Phosphate Chemicals leading to impaired cognitive function

Abstract:
Organophosphate compounds (OP) are extensively used as pesticides/insecticides including paraoxon, ethyl-parathion, methyl-parathion, but have also been developed as warfare nerve agents such as soman, sarin, tabun and others. OP-induced cognitive deficits were observe not only among farm worker but also among environmentally exposed individual (Corral SA et al., 2017). The present adverse outcome pathways (AOP) describes the risk associated with a molecular initiating event (MIE) characteristic of OP exposure in which inhibition of acetylcholinesterase (AChE) activity causes a series of key events (KEs) that ultimately manifest as the adverse outcome (AO) of cognitive defects. The MIE of inhibited AChE triggers the KEs: accumulation of synaptic AChE (KE 1), increase of cholinergic signaling (KE 2), decrease of neuronal network function (KE 3), and decrease of cognitive function as an adverse outcome. The content of this AOP draws upon content from other AOPs in the AOPwiki page and has expanded interpretation in the interconnected network of AOPs linking the MIE of AChE inhibition to other AOs, including acute mortality. The common threads between this and the other AOPs include common KEs of acetylcholine (ACh) accumulation at the synapses (KE 1), which results in (KE 2) excessive signaling from cholinergic neurons on a broad range of tissues throughout the body. The MIE is engaged when OP binds to AChE causing an irreversible phosphorylation status of the enzyme. AChE is an enzyme responsible for controlling the level of the excitatory neurotransmitter, ACh, at neural synapses and neuromuscular junctions. AChE negatively regulates ACh via hydrolysis to acetic acid and choline (Wilson 2010). Inhibition of AChE (MIE) prevents degradation of ACh, which leads to (KE1) ACh accumulation at neural synapses and neuromuscular junctions in the central and peripheral nervous systems. (https://aopwiki.org/aops/16, https://aopwiki.org/aops/312, Soreq and Seidman, 2001; Lushington 2006, Prado, 2017). ACh is generated in presynaptic neurons and released into the synaptic cleft where it can bind to both pre- and postsynaptic receptors. ACh availability is decreased when this neurotransmitter is degraded by AChE and by negative feedback loops controlled by muscarinic M2 receptors on the presynaptic neuron within the synapse (Soreq and Seidman, 2001). Affinity of ACh for metabotropic muscarinic receptors (mAChRs) and ionotropic nicotinic receptors (nAChRs), as well as rates of synaptic clearance (mediated through AChE activity) and local concentration of ACh in and outside the synapse, is critical for the control and specificity of cholinergic signaling (KE 2) (Sarter M et al., 2009, Picciotto MR, et al., 2012). Excessive accumulation of ACh at neural synapses (KE 1) and at neural-muscular junctions results in increased cholinergic signaling (KE 2) (AOP 16, https://aopwiki.org/aops/16). Endogenously released ACh regulates cognitive functions (AO), by acting as a neuromodulator and/or acting as a direct transmitter via nicotinic and muscarinic receptors in CNS by cholinergic signaling (KE 2) (Luchicchi A et al., 2014), which is evidence of direct relationship between KE2 and AO. The ability of a neuron to communicate is based on neural network formation (KE 3) that relies on functional synapse establishment by cholinergic neurons (KE 2) (Colón-Ramos, 2009) this is evidence that KE 2 leads to KE3. Muscarinic cholinergic activity influences sensory processing by facilitating or depressing neuronal responses to specific stimuli, and by modulating connection strength and neural synchronization: this results in the fine-tuning of cellular and network properties of neurons during developmental processes, the execution of attention tasks and perceptual learning (Colangelo C et al., 2019, Groleau et al., 2015). Damage or destruction of neurons during development when they are in the process of synapse formation, integration, and formation of neural networks, disrupts the organization and function of these networks (KE3), thereby setting the stage for subsequent impairment of learning and memory as sign of cognitive defects (AO), thus evident that KE 3 leads to AO. (AOP 13, https://aopwiki.org/aops/13). Therefore, if exposure to OP occurs during neuronal differentiation and synaptogenesis processes, there is potential to initiate KE3, functional neuronal network damage, leading to the cognitive defects AO. Thus, this AOP provides a needed link to between chronic AChE inhibition and detrimental long-term impacts on cognitive function, which is relevant for understanding the impacts of long-term environmental and occupational OP pesticide exposures.

Evidence for chemical initiation (Acetylcholinesterase (AchE) Inhibition):
- Organophosphate and carbamate insecticides are prototypical AChE inhibitors. The OP and carbamate pesticides were synthesized specifically to act as inhibitors of AChE, with OPs developed from early nerve agents (e.g., sarin) and carbamate pesticides based on the natural plant alkaloid physostigmine (Ecobichon 2001).
- A positive and significant correlation between the log of the Eserine IC50 (in vitro) for AChE inhibition and the log Km value for the AChE in the fish and crustacea species has been reported, explaining 92% of the variation in enzyme inhibition (Monserrat and Bianchini, 2001). Similar success was found in relating the rate constants for inhibition of AChE in housefly and the pseudo first-order hydrolysis rate constant for active forms of OPs (Fukuto 1990).
- The open literature includes many studies on vertebrate and invertebrate species that demonstrate a clear dependence of AChE activity on the dose or concentration of the substance with increased concentrations leading to an increase in the inhibition of AChE (e.g., fish ( Karen et al., 2001), birds (Hudson et al., 1984 (see dimethoate and disulfoton), Grue and Shipley 1984; and Al-Zubaidy et al., 2011); cladocera (Barata et al., 2004); nematodes (Rajini et al., 2008); rodents (Roberts et al., 1988; and mollusk (Bianco et al., 2011)).
- The open literature includes many studies on vertebrate and invertebrate species that demonstrate a clear relationship between increasing AChE inhibition as duration of exposure increases (e.g., amphibians ( Venturino et al., 2001); fish (Rao 2008; Ferrari et al., 2004); insects (Rose and Sparks 1984); birds (Ludke 1985; Grue and Shipley 1984); annelids (Reddy and Rao 2008); cladocera (Barata et al., 2004)).
- Rao et al. 2008 exposed the estuarine fish Oreochromis mossambicus to a 24 h LC50 concentration of chlorpyrifos and reported that it took 6 hr to reach >40% AChE inhibition and 24 hr to reach 90% AChE inhibition. It took >100 days to recover to normal AChE levels when fish were placed in clean water.
- A time course study of earthworms (Eisenis foetida) exposed to the 48 hr LC50 of profenofos found a significant relationship (between increases in percent inhibition of AChE and increase in time of exposure from 8-48 hrs (Chakra Reddy and Rao 2008).

Regulatory relevance (Cognitive function, decreased):
A prime example of impairments in cognitive function as the adverse outcome for regulatory action is developmental lead exposure and IQ function in children (Bellinger, 2012). In addition, testing for the impact of chemical exposures on cognitive function, often including spatially-mediated behaviors, is an integral part of both EPA and OECD developmental neurotoxicity guidelines (USEPA, 1998; OECD, 2007).

Overall assessment:
Acute and chronic exposure to organophosphate, act by inhibiting cholinesterases which is widely associated with cognitive and motor impairments that can be observed even several months post-intoxication (Roldán-Tapia et al., 2006). Previous studies reported that the cognitive deficits were frequently observed not only in agricultural workers that directly manipulate pesticides but also individuals indirectly exposed during environmental applications (Corral SA et al., 2017). The multifactorial nature of pesticide-related cognitive impairment is consistent with experimental results showing distinct roles for pesticide exposure, duration of exposure and age of exposed individuals. The extent to which each of the aforementioned factors contributes to cognitive deficits remains under-explored (Aloizou AM et al., 2020). AChE inhibition is initiated by electrostatic interaction at the anionic site of the enzyme and binding with the serine hydroxyl radicals at the esteratic site of AChE (Wilson 2010; Fukuto 1990). This irreversible binding between AChE and OP pesticides is due to phosphorylation of enzyme. ACh is crucial for a number of important task including normal function of CNS, learning and memory, cognitive function as well as emotional and behavioral functions (Kilgard and Merzenich, 1998), reward (Leslie et al., 2013) and attention (Klinkenberg et al., 2011; Picciotto et al., 2012). This AChE inhibition (MIE) leads directly to the KE1 where ACh has unmitigated accumulation in neuronal synapses. This KER is directly supported the given observations demonstrating that AChE catalyzes degradation of ACh into choline and acetate (Wilson 2010). For goal-directed behavior, an appropriate levels of ACh are require to stimulate relevant sensory information (Sarter et al., 2009). An increase in cholinergic tone (KE 2) appears to be sufficient to induce depression-like symptoms in humans (Piccioto et al., 2012) and increasing ACh levels (KE 1) increases symptoms of depression (Overstreet, 1993). ACh can induce heterogeneous effects in different brain areas that appear to have opposite behavioral consequences depending on the specific anatomical location (Piccioto et al., 2012). Regardless, the predominant response of excessive accumulation of ACh at neural synapses (KE 1) and at neural-muscular junctions results in increased cholinergic signaling (KE 2) (AOP 16, https://aopwiki.org/aops/16).
The ability of Ach (KE1) to induce synaptic plasticity through actions on pre- and post-synaptic nAChRs and mAChRs is likely to modulate learning and memory – symptoms of cognitive defects (AO), including memory of stressful events (Piccioto et al., 2012, Nijholt et al., 2004), and a role for ACh in regulation of hippocampal excitability (responsible for cognitive task) through presynaptic release of glutamate and GABA has also been well-characterized (Alkondon et al., 1997). It is clear that ACh (KE1), released from the cholinergic inputs (KE 2) of the basal forebrain, striatal, and the pontomesencephalic (PM) areas, plays an important role in supporting neurocognitive (AO) and motivational functions of the prefrontal cortical, hippocampal, and ventral tegmental projections to the striatum (Berman JA et al., 2007, Cragg, 2006; Sarter et al., 2005; Wonnacott et al., 2005). The integrated-information processing and communication role of neurons is dependent to neural network formation (KE 3) that count on functional synapse formation by cholinergic neurons (KE 2) (Colón-Ramos, 2009) which is influential in KE 2 leading to KE3. Still, the most difficult remaining gap for neuroscientific investigation of OP effects center on connecting the impacts on neuronal network function (KE3) to (AO) cognition, including learning and memory. It is unknown which alterations in neuronal circuits are essential to change motor behavior as per learning and memory test record (Mayford et al., 2012), meaning that there is no clear understanding about how this KE and AO are connected (AOP 13, https://aopwiki.org/aops/13). It’s difficult to establish the relationship between alteration of neural network function and cognitive deficits due to complexity of synaptic interactions in even the simplest brain circuit. Linking of neurophysiological assessments to learning and memory processes have been made across simple monosynaptic connections and largely focused on the hippocampus (AOP 13, https://aopwiki.org/aops/13). There is very limited information on the degree of quantitative change in neural network function (KE 3) required to alter cognitive behaviors (AO). This is a result of the diversity of methods for measuring both neuronal network function and learning and memory deficits, which hamper cross-study analysis (AOP 13, https://aopwiki.org/aops/13). In humans, the hippocampus is involved in recollection of an event’s rich spatial-temporal contexts and distinguished from simple semantic memory, which is memory of a list of facts (https://aopwiki.org/events/402, Burgess et al., 2002).

Domain of applicability:
Life Stage Applicability
The key molecular target is the AChE enzyme, which appears to be available in all life stages of different species (https://aopwiki.org/aops/16).
Life Stage | Evidence
Child | High
Adult | Moderate
Taxonomic Applicability
Though AChE enzyme can be traced in all vertebrate and invertebrate but the activity among taxa differs (https://aopwiki.org/aops/16)
Sex Applicability
Study with 44 children for scanning the OP pesticide exposure risk witnessed differences for sex of the child, with male levels higher than female levels (Loewenherz C et al., 1997).

Essentiality of the key events:
- MIE: Inhibition, AChE: AChE is a serine hydrolase that terminates the action of the neurotransmitter ACh by hydrolyzing it into acetic acid and choline. (McHardy SF et al., 2017) The AChE inhibitors (pesticides) bind to the enzyme and interfere with the breakdown of ACh, leading to the deposition of ACh (KE1) in the nerve synapses and causing disrupted neurotransmission (Thapa S et al.,2017, https://aopwiki.org/aops/16, https://aopwiki.org/aops/312). Previous studies with vertebrate and invertebrate validate the dependence of AChE activity to the dose of OP and increasing inhibition of AChE in dose dependent manner with OP as reported in fish, birds, nematodes, rodents and mollusk (https://aopwiki.org/events/12).
- Key Event 1: Accumulation, synaptic ACh: ACh is stored in nerve endings at cholinergic synapses in the central and peripheral nervous systems (Soreq and Seidman, 2001; Lushington 2006). OP anticholinesterases potentially have a mechanism of toxicity in common, that is, phosphorylation of AChE causing accumulation of ACh (KE 1), overstimulation of cholinergic receptors, and consequent clinical signs of cholinergic toxicity. However, some OP pesticides appear capable of altering noncholinergic neurochemical processes. These additional actions may contribute to qualitative and quantitative differences in toxicity sometimes noted in the presence of similar levels of AChE inhibition induced by different OP pesticides (Pope CN., 1999). Epidemiological studies have reported statistically significant correlations between prenatal subacute exposures to OP insecticides and neurological deficits that range from cognitive impairments to tremors in childhood (Burke RD et al., 2017). Excessive accumulation of ACh at neural synapses (KE 1) and at neural-muscular junctions results in increased cholinergic signaling (KE 2) (AOP 16, https://aopwiki.org/aops/16,AOP 312 https://aopwiki.org/aops/312).
- Key Event 2: Increase, Cholinergic signaling: Acetylcholine is a neurotransmitter and neuromodulator that can exert either excitatory or inhibitory effects, depending on the receptor it binds to. ACh facilitates central and peripheral functions as well as somatic and autonomic functions. Excessive accumulation of acetylcholine at neural synapses and at neural-muscular junctions results in increased cholinergic signaling (https://aopwiki.org/relationships/456). The complexity of CNS cholinergic circuits and signaling mechanisms produces a system in which origins and end results may be easier to conclude than intervening intermediate steps. It is well reported that ACh, releases from the cholinergic inputs of the basal forebrain and striatal and from pontomesencephalic (PM) areas is supporting neurocognitive and motivational functions (Cragg, 2006; Sarter et al., 2005). Endogenously released ACh regulates cognitive functions (AO), by acting as a neuromodulator or acting as a direct transmitter via nicotinic and muscarinic receptors in CNS by cholinergic signaling (KE 2) (Luchicchi A et al., 2014), which is evidence of direct relationship between KE2 and AO. The capability of a neuron to communicate is centered on neural network formation (KE 3) that depend on functional synapse formation through cholinergic neurons (KE 2) (Colón-Ramos, 2009) this is evidence that KE 2 leads to KE3. The capacity of a neuron to communicate is dependent to neural network formation (KE 3) that depend on functional synapse formation by cholinergic neurons (KE 2) (Colón-Ramos, 2009) this is evidence that KE 2 leads to KE3.
- Key Event 3 Decrease, neuronal network function: Exposure to the potential developmental toxicants and OP during neuronal differentiation and synaptogenesis will increase the risk of functional neuronal network damage (KE3) leading to cognitive defects (AO), (https://aopwiki.org/aops/13). Moreover, it is well accepted that alterations in synaptic transmission and plasticity contribute to (AO) deficits in cognitive function (AOP 13, https://aopwiki.org/aops/13). Damage or destruction of neurons during development when they are in the process of synapse formation, integration, and formation of neural networks, disrupts the organization and function of these networks (KE3), thereby setting the stage for subsequent impairment of learning and memory as sign of cognitive defects (AO), thus evident that KE 3 leads to AO. (AOP 13, https://aopwiki.org/aops/13) Neuronal network formation and function are established via the process of synaptogenesis. The initial period of synaptogenesis is important for the formation of the basic circuitry of the nervous system, though neurons can form new synapses throughout life (Rodier, 1995). Proper neuronal communication is dependent to brain electrical activity and synapse formation. The main roles of synapses are responsible for the regulation of intercellular communication in nervous system as well as the information flow among neural networks. The connectivity and functionality of neural networks depends on where and when synapses are formed (Colón-Ramos, 2009). So, the decreased synapse formation during the process of synaptogenesis is vital and resulting to the decrease of neural network formation.

Weight of evidence:
- The overall weight of evidence supporting the indirect relationship between AChE inhibition and cognitive defects is very strong and there are many physiological activities associated with ACh neurotransmission that are plausibly linked with organism survival.
- Based on the current information assembled for this AOP, the essentiality of the key events downstream of ACh accumulation is less clear. While there are several key events that correspond with well-known symptoms of AChE inhibition, it is presently unclear which of these the major driver of cognitive defects are across different species. Given the abundance of literature on ACh signaling and adverse effects associated with AChE inhibition, this is an area of the AOP that warrants further development.
- Biological Plausibility
- ACh is a critical neurotransmitter localized to neuronal synapses. Biological plausibility to support the relationship between AChE inhibition and accumulation of ACh is rooted in evidence demonstrating that AChE catalyzes degradation of ACh into choline and acetate. Therefore, inhibition of the AChE leads to ACh accumulation.
- Biological plausibility for ACh accumulation at the synapse leading to nervous system dysfunction is rooted in the well-established understanding of ACh’s function as a neurotransmitter and neuromodulator. By acting upstream of a range of cellular and physiological functions, it is biologically plausible that accumulation of ACh at neurological synapses will lead to systemic dysfunctions, which are often freely evident and assessable in clinical and research settings.
- Neuronal network formation and function are established via the process of synaptogenesis. The initial period of synaptogenesis is vital for the formation of the elementary circuitry of the nervous system, while neurons can form new synapses throughout their life (Rodier, 1995). The brain electrical activity dependence on synapse formation is critical for proper neuronal communication (https://aopwiki.org/wiki/index.php/Relationship:358).
- Learning-induced enhancement in neuronal excitability, a measurement of neural network function, has also been shown in hippocampal neurons following classical conditioning in several experimental approaches (Saar and Barkai, 2003). Previous study with Morris water maze (MWM) test to investigate spatial learning and memory in laboratory rats also indicated that the interruption between neuronal networks rather than the brain damage of certain regions is accountable for the impairment of MWM presentation. Functional integrated neural networks that involve the coordination action of different brain regions are consequently important for spatial learning and MWM performance (https://aopwiki.org/wiki/index.php/Relationship:359, D'Hooge and De Deyn, 2001).
- Moreover, it is well accepted that alterations in synaptic transmission and plasticity contribute to deficits in cognitive function
- Concordance of dose-response relationships:
- Striatal AChE activity and extracellular ACh levels were measured in rats intracerebrally perfused with paraoxon (0, 0.03, 0.1, 1, 10 or 100 μM, 1.5 μl/min for 45 min) (https://aopwiki.org/relationships/11, Ray, 2009). In that study, ACh was below the limit of detection at the low dose of paraoxon (0.1 uM), but was transiently elevated (0.5–1.5 hr) with 10 μM paraoxon. Concentration-dependent AchE inhibition was noted but reached a plateau of about 70% at 1 μM and higher concentrations (Ray, 2009). The association among AChE inhibition and ACh accumulation at the synapse can be detected within 30 minutes after application of AChE inhibitor (Ray, 2009).
- The main proof of evidence comes from in vivo studies in rodents. Though, Colón-Ramos (2009) has recently showed that the initial developmental events that during the course of synaptogenesis in invertebrates, indicating the significance of this process in neural network formation and function.
- Because the adult hippocampus is involved in learning and memory, it is a brain region of remarkable plasticity (Johnston et al., 2009). Use-dependent synaptic plasticity is critical during brain development for synaptogenesis and fine-tuning of synaptic connectivity (Johnston et al., 2009).
- Temporal concordance among the key events and adverse effect:
- Strong evidence based on measured AChE inhibition and statistically derived acute endpoints (e.g., LC/LD50) demonstrate a correlation of increase in enzyme inhibition and decrease cognitive function. The literature includes many studies linking increases in ACh in brain tissues after exposure to an OP or carbamate pesticide with increased AChE inhibition in various taxa. As previous studies with crustacea (Reddy et al., 1990); tadpoles (Nayeemunnisa and Yasmeen, 1986); fish (Rao and Rao 1984; Verma et al., 1981); birds (Kobayashi et al., 1983); and rodents (Kobayashi et al., 1988) revealed.
- ACh is a neurotransmitter and neuromodulator that can exert either excitatory or inhibitory effects, depending on the receptor it binds to (Picciotto, 2012). ACh mediates central and peripheral functions, including somatic and autonomic functions (Picciotto, 2012). Excessive accumulation of ACh at neural synapses and at neural-muscular junctions results in increased cholinergic signaling. Clinical manifestations of an acute exposure of humans to OP insecticides include a well-defined cholinergic crisis that develops as a result of the irreversible inhibition of AChE, the enzyme that hydrolyzes the neurotransmitter ACh (Burke RD et al., 2017).
- ACh is considered to be the most important neurotransmitter involved in the regulation of cognitive functions. Once releasing from the presynaptic neuron, ACh accumulated into the synaptic cleft, followed by binding to the ACh receptors on the postsynaptic membrane, and the signal from the nerve was transmitted during the process (Schliebs R and Arendt T, 2011, Gold P. E., 2003, Wang XC, 2018). Study showed the cholinergic overstimulation once pigs exposed to dichlorvos (the AChE inhibitor), symptoms may include miosis, cyanosis, tremor, excess secretions and fasciculations. Estimation of AChE levels established that dichlorvos treatment inhibited AChE activity. (Cui, 2013).
- There is strong empirical evidence linking the key events, beginning with the molecular initiating event; AChE inhibition, followed by an increase in the ACh at synapses of muscarinic and nicotinic receptors, and subsequent physiological and biochemical response resulting in cholinergic activity (https://aopwiki.org/aops/16) , Picciotto MR et al, 2012.
- Consistency:
- (https://aopwiki.org/relationships/11) Previous study showed female ICR (Institute of Cancer Research) mice exposed to either fenobucarb or propoxur, reported a major increase in ACh in brain tissue 10 minutes after injection, simultaneously major elevation in AChE inhibition (Kobayashi et al., 1985). Sub lethal exposure to methyl parathion conclude that AChE levels in brain tissue in fish (Oreochromis mossambicus) were highly inhibited during 12-48 hrs, with inhibition increasing from 36-62% as in comparison to controls over the time elapse (Rao and Rao, 1984). The researchers found a significant increase in ACh at all-time courses measured (12-48hr) with ACh levels increasing from 33-83% as compared to controls over the same time span (Rao and Rao, 1984). A study of quail (Coturnix japonica) exposed to lethal concentrations of two OP pesticides (i.e., DDVP or fenitrothion), found significant increases in total and free ACh, and major inhibition of AChE in-comparison to controls (Kobayashi et al., 1983). Measurements (in vitro) of AChE inhibition, ACh and electrophysiological responses on the pedal ganglion of the gastropod Aplysia californica, were found to be dose-dependent, with increase in dose resulting in increased AChE inhibition, increased levels of ACh, and a decrease in the electrophysiological response (Oyama et al., 1989). Wister rats injected with a sublethal concentration of dichlorvos found a significant decrease in AChE activity, increased ACh concentrations, and enhanced contractile responses in jejunum muscle. At sublethal concentrations (56% of the LD50), researchers found a significant (18%) increase in the amount of ACh in brain tissue of Charles River rats exposed to disulfoton for 3 days and resulted in AChE inhibition of 68% with respect to controls (Stavinoha et al., 1969). An acute sublethal exposure of chlorpyrifos to Sprague-Dawley rats found significant dose and time related effects including increased inhibition of AChE, increased levels of ACh, and significant influences to motor activity (Karanth et al., 2006). Tadpoles of 20 days were treated with single sub lethal dose of the methyl parathion for 24 hrs and analysis of brain tissue found a significant inhibition in AChE activity and a concurrent increase in ACh levels, as compared to controls (https://aopwiki.org/relationships/11, Nayeemunnisa and Yasmeen 1986). Study of fourth instar Ailanthus silkworm exposed to malathion for 5 days found increased mortality, decreased AChE, and increases in ACh as compared to controls (Pant and Katiyar 1983).
- The relationship between excess ACh at synapses and nervous system dysfunction has been reviewed in Molecular Cell Biology, 4th Edition (https://aopwiki.org/relationships/456, Lodish, 2000). ACh is a neurotransmitter in most vertebrate and invertebrate species, but the mechanism of activity may differ. For example in insects, ACh acts as a neurotransmitter between sensory neurons and the central nervous system but glutamate acts as a neurotransmitter between motor neurons and skeletal muscles (https://aopwiki.org/relationships/456, Stenersen, 2004). 8-14 weeks old male quail were exposed to a single dose of either dichlorvos or fenitrothion by subcutaneous injection and brain tissue showed an 80% reduction of AChE, and a simultaneous major increase in ACh as compared to controls. With maximum doses, mortality was headed by symptoms including vigorous tremors, lacrimation, salivation, ataxia, and respiratory distress (Kobayashi, 1985). Previous study with male and female starlings of three age groups (5 days to >1 year) showed that the LD50 for nestlings was around half of the LD50 for adult birds exposed to dicrotophos. Simultaneously all birds exposed, showing impaired coordination and tremors. AChE inhibition increased in dose dependent manner for all three-age groups. There is no sex differences in LC50 or AChE inhibition were reported (Grue and Shipley, 1984). Asian stinging catfish (Heteropneustes fossilis) exposed for 40 days to sublethal concentrations of oxydemeton-methyl, had a >71% inhibition of AChe in the brain and a concurrent increase of ACh in brain (>200%) and muscles (>188%), with fish displaying violent body movements (tremors) followed by loss of equilibrium (Verma 1981).
- Single injection of methylmercury (8 mg/kg by gavage) at gestational day 15. Offsprings examined at the age of 14, 21, and 60 days showed a reduction in the number of muscarinic receptors at 14 and 21 days and a decline in avoidance latency at 60 days, demonstrating learning and memory deficits (Zanoli et al., 1994), (https://aopwiki.org/relationships/359, Rice, 1992).
- Uncertainties, inconsistencies, and data gaps:
- No known qualitative inconsistencies or uncertainties associated between AChE inhibition and ACh accumulation at the synapse as well as ACh accumulation at the synapse to cholinergic signaling.
- The exact mechanism by which a change in cell number, reduced dendritric arborization and synaptogenesis may lead to decreased neuronal network function has not been fully elucidated.
The direct relationship of alterations in neural network function and specific cognitive deficits is difficult to ascertain given the many forms that learning and memory can take and the complexity of synaptic interactions in even the simplest brain circuit. Linking of neurophysiological assessments to learning and memory processes have been made across simple monosynaptic connections and largely focused on the hippocampus. Changes in synaptic function have been noticed even in the lack of any behavioral losses. (https://aopwiki.org/relationships/359).

Quantitative considerations:
Exposure to organophosphate (OP) pesticides, which inhibit acetylcholinesterase, increases the risk of neurological disorders (Voorhees, J.R. et al., 2019). Recent study suggested that organophosphate pesticides may cause cognitive impairment. Mild cognitive impairment are dominating with symptoms like decreased attention or vigilance, narrowed information processing speed and memory impairment (Zhang HY et al., 2021). Mild cognitive impairment is largely being ignored for a long periods of time. Though, it might have huge impact on patients' life and work, and even progress to irreversible neurodegenerative disorder (Zhang HY et al., 2021). On cognitive tasks of learning and memory, male TgF344-AD rats displayed chlorpyrifos- an OP pesticide dependent deficits that were not seen in WT males or females of either genotype (Voorhees, J.R. et al., 2019). Previous study suggested that lower cognitive performances with huge decline in performances in vine workers is linked with pesticides exposure (Audrey Blanc-Lapierre et al., 2013). Thus this AOP attempt to establish the quantitative relationship between organophosphate pesticides and cognitive defects. Understanding the underlying mechanisms, this AOP can provide new means to avoid or neutralize the pesticide exposure risk. The stepwise relationships between consecutive key events is as follow. Existing key event relationship number 11, define inhibition of acetylcholinesterase (MIE) leads to synaptic accumulation of acetylcholine (KE1). Simultaneously key event relationship number 456 explained synaptic accumulation of acetylcholine (KE1) increases cholinergic signaling (KE2). Although the exact mechanism for increase cholinergic signaling lead to decreased neuronal network function (KE 3) has not been fully elucidated. But it’s well-known that the ability of a neuron to communicate is based on neural network formation that relies on functional synapse establishment by cholinergic neuron (Colón-Ramos, 2009). The direct relationship of alterations in neural network function (KE 3) and specific cognitive deficits (AO) is difficult to ascertain given the many forms that learning and memory can take and the complexity of synaptic interactions in even the simplest brain circuit (https://aopwiki.org/relationships/359). Though the AOP 13 advocate that, damage of neurons during development when they are in the process of formation of neural networks (KE3), setting the stage for subsequent impairment of learning and memory as sign of cognitive defects (AO). Thus above evidence supporting the development of this AOP.

Potential applications:
Although the present AOP may require supplementary conditions to fully establish the neurotoxicity potential of OP pesticide and their mode of action. This AOP is an attempt to establish the mechanism of organophosphorus (OP) pesticides induced cognitive defects via cholinergic signaling. It can also be applied to risk assessment in predictive modeling of OP pesticide toxicity.

References:
Agency for Toxic Substances and Disease Registry (ATSDR). 2001. Toxicological profile for methyl parathion. Update. Atlanta, GA: U.S. Department of Health and Human Services, Public Health Service.
Alkondon M, Pereira EF, Barbosa CT, Albuquerque EX. Neuronal nicotinic acetylcholine receptor activation modulates gamma-aminobutyric acid release from CA1 neurons of rat hippocampal slices. J Pharmacol Exp Ther. 1997; 283:1396–1411. [PubMed: 9400016]
Aloizou AM, Siokas V, Vogiatzi C, Peristeri E, Docea AO, Petrakis D, et al. Pesticides, cognitive functions and dementia: A review. Toxicology Letters. 2020; 326:31-51.
Audrey Blanc-Lapierre, Ghislaine Bouvier, Anne Gruber, Karen Leffondré, Pierre Lebailly, Colette Fabrigoule, Isabelle Baldi, Cognitive Disorders and Occupational Exposure to Organophosphates: Results from the PHYTONER Study, American Journal of Epidemiology, Volume 177, Issue 10, 15 May 2013, Pages 1086–1096, https://doi.org/10.1093/aje/kws346
Berman JA, Talmage DA, Role LW. Cholinergic circuits and signaling in the pathophysiology of schizophrenia. Int Rev Neurobiol. 2007; 78:193-223. doi:10.1016/S0074-7742(06)78007-2
Burgess N (2002). The hippocampus, space, and viewpoints in episodic memory. Q J Exp Psychol A 55:1057-1080.
Burke RD, Todd SW, Lumsden E, et al. Developmental neurotoxicity of the organophosphorus insecticide chlorpyrifos: from clinical findings to preclinical models and potential mechanisms. J Neurochem. 2017; 142 Suppl 2(Suppl 2):162-177. doi:10.1111/jnc.14077
Centers for Disease Control and Prevention (CDC) 2009,https://www.cdc.gov/biomonitoring/Methyl_Eethyl_Parathion_BiomonitoringSummary.html
Colangelo C, Shichkova P, Keller D, Markram H, Ramaswamy S. Cellular, Synaptic and Network Effects of Acetylcholine in the Neocortex. Front Neural Circuits. 2019; 13:24. Published 2019 Apr 12. doi:10.3389/fncir.2019.00024
Colón-Ramos DA. (2009). Synapse formation in developing neural circuits. Curr Top Dev Biol. 87: 53-79
Corral SA, de Angel V, Salas N, Zúñiga-Venegas L, Gaspar PA, Pancetti F. Cognitive impairment in agricultural workers and nearby residents exposed to pesticides in the Coquimbo Region of Chile. Neurotoxicology and Teratology. 2017; 62:13-9..
Cragg SJ. Meaningful silences: How dopamine listens to the ACh pause. Trends Neurosci. 2006; 29:125–131
Cui J, Li CS, He XH, Song YG. Protective effects of penehyclidine hydrochloride on acute lung injury caused by severe dichlorvos poisoning in swine. Chin Med J (Engl). 2013; 126(24):4764-70.
Deshpande LS, Phillips K, Huang B, DeLorenzo RJ (September 2014). "Chronic behavioral and cognitive deficits in a rat survival model of paraoxon toxicity". Neurotoxicology. 44: 352–7.
D'Hooge R, De Deyn PP. (2001) Applications of the Morris water maze in the study of learning and memory. Brain Res Brain Res Rev. 36: 60-90
Farizatto KLG, Bahr BA. Paraoxon: An Anticholinesterase That Triggers an Excitotoxic Cascade of Oxidative Stress, Adhesion Responses, and Synaptic Compromise. Eur Sci J. 2017; 13:29-37. doi:10.19044/esj.2017.c1p4
Fukuto, TR. 1990. Mechanism of action of organophosphorus and carbamate insecticides. Environ Health Perspect. 87:245-254.
Furlong CE. Genetic variability in the cytochrome P450-paraoxonase 1 (PON1) pathway for detoxication of organophosphorus compounds. J Biochem Mol Toxicol. 2007; 21(4):197-205. doi: 10.1002/jbt.20181. Erratum in: J Biochem Mol Toxicol. 2007; 21(5):323. PMID: 17936934.
Garcia S , Abu-Qare A, Meeker-O'Connell W, Borton A & Abou-Donia M (2003) Methyl Parathion: A Review of Health Effects, Journal of Toxicology and Environmental Health Part B: Critical Reviews, 6:2, 185-210, DOI: 10.1080/10937400306471.
Gold PE, “Acetylcholine: Cognitive and brain functions,” Neurobiology of Learning and Memory, vol. 80, no. 3, p. 177, 2003.  
Groleau M., Kang J. I., Huppé-Gourgues F., Vaucher E. (2015). Distribution and effects of the muscarinic receptor subtypes in the primary visual cortex. Front. Synaptic Neurosci. 7:10. 10.3389/fnsyn.2015.00010.
Grue CE, Shipley BK. 1984. Sensitivity of nestling and adult starling to dicrotophos, an organophosphate pesticide. Environ Res 35:454–465.
Hill RH Jr, Alley CC, Ashley DL, Cline RE, Head SL, Needham LL, et al. Laboratory investigation of a poisoning epidemic in Sierra Leone. J Anal Toxicol 1990; 14(4):213-216.
Jaga K, Dharmani C. Methyl parathion: an organophosphate insecticide not quite forgotten. Rev Environ Health 2006; 21(1):57-67.
Johnson FO, Chambers JE, Nail CA, Givaruangsawat S, Carr RL. Developmental chlorpyrifos and methyl parathion exposure alters radial-arm maze performance in juvenile and adult rats. Toxicol Sci. 2009; 109(1):132-142. doi:10.1093/toxsci/kfp053.
Johnston MV, Ishida A, Ishida WN, Matsushita HB, Nishimura A, Tsuji M. (2009) Plasticity and injury in the developing brain. Brain Dev. 31:1-10.
Karanth, S., Liu, J., Mirajkar, N., and Pope, C. 2006. Effects of Acute Chlorpyrifos Exposure on In Vivo Acetylcholine Accumulation in Rat Striatum. Toxicol.Appl.Pharmacol. 216[1], 150-156.
Kilgard, M. P., and Merzenich, M. M. (1998). Cortical map reorganization enabled by nucleus basalis activity. Science 279, 1714–1718. doi: 10.1126/science.279. 5357.1714
Klinkenberg, I., Sambeth, A., and Blokland, A. (2011). Acetylcholine and attention. Behav. Brain Res. 221, 430–442. doi: 10.1016/j.bbr.2010.11.033
Kobayashi, H., Yuyama, A., Kudo, M., and Matsusaka, N. 1983. Effects of Organophosphorus Compounds, O, O-Dimethyl O-(2, 2-Dichlorovinyl) Phosphate (DDVP) and O, O-Dimethyl O-(3-Methyl 4-Nitrophenyl)Phosphorothioate (Fenitrothion), on Brain Acetylcholine Content and Acetylcholinesterase Activity in Japanese Quail. Toxicology 28[3], 219-227.
Kobayashi, H., Yuyama, A., Ohkawa, T., and Kajita, T. 1988. Effect of Single or Chronic Injection with a Carbamate, Propoxur, on the Brain Cholinergic System and Behavior of Mice. Jpn.J.Pharmacol. 47[1], 21-27.
Kobayashi,H., A. Yuyama, T. Kajita, K. Shimura, T. Ohkawa, and K. Satoh. 1985. Effects of Insecticidal Carbamates on Brain Acetylcholine Content, Acetylcholinesterase Activity and Behavior in Mice. Toxicol. Lett.29 (2-3): 153-159.
Laxmikant S. Deshpande, Dawn S. Carter, Kristin F. Phillips, Robert E. Blair, Robert J. DeLorenzo, Development of status epilepticus, sustained calcium elevations and neuronal injury in a rat survival model of lethal paraoxon intoxication, NeuroToxicology (2014), Volume 44,2014,Pages 17-26
Leslie, F. M., Mojica, C. Y., and Reynaga, D. D. (2013). Nicotinic receptors in addiction pathways. Mol. Pharmacol. 83, 753–758. doi: 10.1124/mol.112. 083659
Lodish H, Berk A, Zipursky SL, et al. Molecular Cell Biology. 4th edition. New York: W. H. Freeman; 2000. Section 21.4, Neurotransmitters, Synapses, and Impulse Transmission. Available from: https://www.ncbi.nlm.nih.gov/books/NBK21521/
Loewenherz C et al. Biological monitoring of organophosphorus pesticide exposure among children of agricultural workers in Central Washington State. Environ Health Persp 1997, 105:1344
Lores EM, Bradway DE, Moseman RF. Organophosphorus pesticide poisonings in humans: determination of residues and metabolites in tissues and urine. Arch Environ Health 1978; 33(5):270-276.
Luchicchi A, Bloem B, Viaña JNM, Mansvelder HD, Role LW. Illuminating the role of cholinergic signaling in circuits of attention and emotionally salient behaviors. Frontiers in Synaptic Neuroscience. 2014; 6(24).
Ludke JL, Hill EF, Dieter MP. 1975. Cholinesterase (ChE) response and related mortality among birds fed ChE inhibitors. Arch Environ ContamToxicol 3:1–21.
Lushington, G.H., J-X. Guo, and M.M. Hurley. 2006. Acetylcholinesterase: Molecular modeling with the whole toolkit. Curr. Topics Medic. Chem. 6: 57-73
Mayford M, Siegelbaum SA, Kandel ER., Synapses and memory storage. Cold Spring Harb Perspect Biol., 2012:4(6). pii: a005751
McHardy SF, Wang HL, McCowen SV, Valdez MC. Recent advances in acetylcholinesterase Inhibitors and Reactivators: an update on the patent literature (2012-2015). Expert Opin Ther Pat. 2017 Apr; 27(4):455-476.
Moser VC, Phillips PM, McDaniel KL. (2015) Assessment of biochemical and behavioral effects of carbaryl and methomyl in Brown-Norway rats from preweaning to senescence. Toxicology 331, 1-13.
Nayeemunnisa and Yasmeen, N. 1986. On the Presence of Calmodulin in the Brain of Control and Methyl Parathion-Exposed Developing Tadpoles of Frog, Rana cyanophlictis. Curr.Sci. (Bangalore) 55[11], 546-548.
Nijholt I, Farchi N, Kye M, Sklan EH, Shoham S, Verbeure B, Owen D, Hochner B, Spiess J, Soreq H, et al. Stress-induced alternative splicing of acetylcholinesterase results in enhanced fear memory and long-term potentiation. Mol Psychiatry. 2004; 9:174–183. [PubMed: 14581933]
Overstreet DH. The Flinders sensitive line rats: a genetic animal model of depression. Neurosci Biobehav Rev. 1993; 17:51–68. [PubMed: 8455816]
Oyama, Y., N. Hori, M.L. Evans, C.N. Allen, and D.O. Carpenter. 1989. Electrophysiological estimation of the actions of acetylcholinesterase inhibitors on acetylcholine receptor and cholinesterase in physically isolated Aplysia neurons. Br. J. Pharmacol. 96:573-582.
Pant R, and Katiyar S K. 1983. “Effect of Malathion and Acetylcholine on the Developing Larvae of Philosamia Ricini (Lepidoptera: Saturniidae).” Journal of Biosciences 5 (1): 89–95. https://doi.org/10.1007/BF02702598.
Picciotto MR, Higley MJ, Mineur YS. Acetylcholine as a neuromodulator: cholinergic signaling shapes nervous system function and behavior. Neuron. 2012; 76(1):116-129. doi:10.1016/j.neuron.2012.08.036
Pope CN. Organophosphorus pesticides: do they all have the same mechanism of toxicity? J Toxicol Environ Health B Crit Rev. 1999 Apr-Jun; 2(2):161-81. doi: 10.1080/109374099281205. PMID: 10230392
Prado, MAM, Marchot, P, Silman, I. Preface: Cholinergic Mechanisms. J Neurochem. 2017 Aug; 142 Suppl 2:3-6. doi: 10.1111/jnc.14027.
Rao, K S P and Rao, KV R. 1984. Impact of Methyl Parathion Toxicity and Eserine Inhibition on Acetylcholinesterase Activity in Tissues of the Teleost (Tilapia mossambica) - a Correlative Study. Toxicol.Lett. 22, 351-356.
Rattner, B.A. and Fairbrother A. 1991. Biological variability and the influence of stress on cholinesterase activity. In: P. Mineau (Ed.), Cholinesterase-inhibiting Insecticides: Their Impact on Wildlife and the Environment. (pp. 89-107). Elsevier, Amsterdam, The Netherlands.
Ray, A., J. Liu, S. Karanth, Y. Gao, S. Brimijoin, and C. Pope. 2009. “Cholinesterase inhibition and acetylcholine accumulation following intracerebral administration of paraoxon in rats.” Toxicology and Applied Pharmacology 236 (3): 341–47. https://doi.org/10.1016/j.taap.2009.02.022.
Reddy, M. S., Jayaprada, P., and Rao, K. V. R. 1990. Impact of Methylparathion and Malathion on Cholinergic and Non-Cholinergic Enzyme Systems of Penaeid Prawn, Metapenaeus monoceros. Biochem.Int. 22[4], 769-780.
Rice, D. C. (1992). "Effects of pre- plus postnatal exposure to methylmercury in the monkey on fixed interval and discrimination reversal performance." Neurotoxicology 13(2): 443-452.
Rodier PM. (1995) Developing brain as a target of toxicity. Environ. Health Perspect. 103: 73-76.
Roldan-Tapia, L., Nieto-Escamez, F. A., del Aguila, E. M., Laynez, F., Parron, T., and Sanchez-Santed, F. (2006). Neuropsychological Sequelae from Acute Poisoning and Long-Term Exposure to Carbamate and Organophosphate Pesticides. Neurotoxicology and Teratology 28 (6), 694–703. doi:10.1016/j.ntt.2006.07.004
Saar D, Barkai E. (2003) Long-term modifications in intrinsic neuronal properties and rule learning in rats. Eur J Neurosci. 17: 2727-2734.
Sarter M, Parikh V, Howe WM. Phasic acetylcholine release and the volume transmission hypothesis: time to move on. Nature Rev Neuroscience. 2009; 10:383–390.
Sarter M, Parikh V. Choline transporters, cholinergic transmission and cognition. Nat Rev Neurosci. 2005; 6:48–56
Schliebs R and Arendt T, “The cholinergic system in aging and neuronal degeneration,” Behavioural Brain Research, vol. 221, no. 2, pp. 555–563, 2011
Schuurmann G. 1992. Ecotoxicology and structure-activity studies of organophosphorus compounds. Rational Approaches to Structure, Activity, and Ecotoxicology of Agrochemicals, CRC Press, Boca Raton, FL, USA pp 485-541
Sogob MA, Vilanova E. 2002. Enzymes involved in the detoxification of organophosphorus, carbamate and pyrethroid insecticides through hydrolysis. Toxicol Lett 128:215-228.
Soreq, H. and S. Seidman. 2001. Acetylcholinesterase – new roles for an old actor. Nat. Rev. Neurosci. 2: 294-302.
Stavinoha, W. B., Ryan, L. C., and Smith, P. W. 1969. Biochemical Effects of an Organophosphorus Cholinesterase Inhibitor on the Rat Brain. Ann.N.Y.Acad.Sci. 160[1], 378-382.
Stenersen J. 2004. Specific enzyme inhibitors. Chemical Pesticides: Mode of action and toxicology, CRC Press, Boca Raton, FL, USA.
Straus, D. L., Schlenk, D., and Chambers, J. E. 2000. Hepatic microsomal desulfuration and dearylation of chlorpyrifos and parathion in fingerling channel catfish: Lack of effect from Aroclor 1254. Aquat. Toxicol. 50:141–149.
Taylor, P. 2011. Anticholinesterase agents. In: L.J. Brunton (Ed.), Goodman and Gilman’s The Pharmacological Basis of Therapeutics; 12th Edition. (pp. 255-276). McGraw Hill, New York, NY. (Accessed from the web: http://accessmedicine.com/resourceTOC.aspx?resourceID=651).
Thapa S, Lv M, Xu H. Acetylcholinesterase: A Primary Target for Drugs and Insecticides. Mini Rev Med Chem. 2017; 17(17):1665-1676. doi: 10.2174/1389557517666170120153930. PMID: 28117022
U.S. Environmental Protection Agency (U.S. EPA). R.E.D. Facts. Ethyl parathion. September 2000. EPA-738-FOO-009. Available at URL: https://www.epa.gov/oppsrrd1/REDs/factsheets/0155fct.pdfpdf iconexternal icon.1/24/13
Verma, S. R., Tonk, I. P., Gupta, A. K., and Dalela, R. C. 1981. In Vivo Enzymatic Alterations in Certain Tissues of Saccobranchus fossilis Following Exposure to Four Toxic Substances. Environ.Pollut.A. 26[2], 121-127.
Voorhees, J.R., Remy, M.T., Erickson, C.M. et al. Occupational-like organophosphate exposure disrupts microglia and accelerates deficits in a rat model of Alzheimer’s disease. npj Aging Mech Dis 5, 3 (2019). https://doi.org/10.1038/s41514-018-0033-3
Wang XC, Xu YM, Li HY, Wu CY, Xu TT, Luo NC, Zhang SJ, Wang Q, Quan SJ. Jiao-Tai-Wan Improves Cognitive Dysfunctions through Cholinergic Pathway in Scopolamine-Treated Mice. Biomed Res Int. 2018 Jun 27; 2018:3538763. doi: 10.1155/2018/3538763. PMID: 30050927; PMCID: PMC6040267.
Wilson BW. 2010. Cholinesterases. Hayes’ Handbook of Pesticide Toxicology, 3rd ed, Vol 2. Elsevier, Amsterdam, The Netherlands, pp 1457-1478.
Wonnacott S, Sidhpura N, Balfour DJ. Nicotine: From molecular mechanisms to behaviour. Curr Opin Pharmacol. 2005; 5:53–59.
Zanoli, P., et al. (1994). "Methyl mercury during late gestation affects temporarily the development of cortical muscarinic receptors in rat offspring." Pharmacol Toxicol 75(5): 261-264.
Zhang HY, Wang C, Li HS. [Effect of organophosphate pesticides poisoning on cognitive impairment]. Zhonghua Lao Dong Wei Sheng Zhi Ye Bing Za Zhi. 2021 Apr 20; 39(4):313-316. Chinese. doi: 10.3760/cma.j.cn121094-20200325-00161. PMID: 33910299.